Reaction: N-ethylmaleimide (MNXM19697) = N-ethylsuccinimide (MNXM19698)
Not balanced or not checked.
Compounds:
- N-ethylmaleimide (MNXM19697; chebi:44485), C6H7NO2, charge 0, SMILES CCN1C(=O)C=CC1=O
- N-ethylsuccinimide (MNXM19698; chebi:44348), C6H9NO2, charge 0, SMILES CCN1C(=O)CCC1=O

The same reaction in each source database:
- ModelSEED: 2 H+ + N-Ethylmaleimide = N-ethylsuccinimide

Names: RXN0-5101.c
EC numbers: 1.-.-.-
Source identifiers: ModelSEED rxn26099
MetaNetX MNXR177673
